tingenin B
Homo sapiens, Comparative Toxicogenomics Database, MeSH C066185

Tingenin B results in increased expression of protein:
- BAX, ERN1, HSPA5 (PMID 27720947)

Tingenin B results in increased cleavage of protein:
- KRT18, PARP1 (PMID 27720947)

Tingenin B results in decreased activity of protein:
- MMP2, MMP9 (PMID 32360863)

Tingenin B results in decreased phosphorylation of protein:
- BCL2 (PMID 27720947)

Tingenin B results in decreased expression of mRNA:
- LDHA (PMID 32360863)

Effects on cell and tissue processes:
- tingenin B results in increased apoptotic process, in MCF-7 Cells (PMID 27720947)
- tingenin B results in decreased cell chemotaxis, in Skin, Cell Line, Tumor (PMID 32360863)
- tingenin B results in decreased cellular metabolic process, in Skin, Cell Line, Tumor (PMID 32360863)
- tingenin B results in decreased lactate dehydrogenase activity, in Skin, Cell Line, Tumor (PMID 32360863)
- tingenin B affects regulation of mitochondrial membrane potential, in MCF-7 Cells (PMID 27720947)
- tingenin B results in decreased wound healing, spreading of cells, in Skin, Cell Line, Tumor (PMID 32360863)
